Relations of Homo sapiens CDC73 in Comparative Toxicogenomics Database, through Pathway Commons
This database curates links between chemicals and genes. Its gene-to-gene pairs are inferred by rule, often only because both genes are linked to the same chemical, so the cited papers may not show a direct effect.

CDC73 has its state changed by OGA.
CDC73 is affected by (-)-epigallocatechin 3-gallate [PMID 22079256]; 5-fluorouracil [PMID 16510598]; Arsenic Trioxide [PMID 15761015]; CGP 52608 [PMID 28238834]; FR900359 [PMID 37730182]; N(alpha)-methyl-L-tryptophan [PMID 31054353]; Selenium [PMID 19244175]; aflatoxin B1 [PMID 27153756]; aristolochic acid A [PMID 33212167]; benzo[a]pyrene [PMID 27901495]; benzo[a]pyrene diol epoxide I [PMID 19150397, 26238291]; benzo[e]pyrene [PMID 30157460]; bisphenol A [PMID 31601247]; cisplatin [PMID 27392435]; doxorubicin [PMID 29803840]; enzyme inhibitor [PMID 23301498]; ivermectin [PMID 32959892]; methapyrilene [PMID 30157460]; paclitaxel [PMID 18058816]; phenobarbital [PMID 19159669, 23091169]; potassium chromate [PMID 22079256]; quercetin [PMID 21632981]; quinolin-8-ol [PMID 21632981]; ribonucleotide.
CDC73 is in a complex with RORA.